Organism: Homo sapiens

Ligands in cell-cell communication lists:
FGF13 (Fibroblast growth factor 13): listed by Baccin 2019 (via LIANA), CellTalkDB, Cellinker (via LIANA), EMBRACE (via LIANA), LIANA consensus, LRdb, NicheNet v2, OmniPath ligrecextra, Ramilowski 2015, connectomeDB2020, iTALK; secreted ligand; literature supported; inhibition; growth factor; PMID 15282281, 20679355
FGF11 (Fibroblast growth factor 11): listed by NicheNet v2
FGF12 (Fibroblast growth factor 12): listed by NicheNet v2
FGF14 (Fibroblast growth factor 14): listed by NicheNet v2
Phenytoin: listed by MetaLinksDB; metabolite inhibition; score 851
Valproic acid: listed by MetaLinksDB; metabolite inhibition; score 814

Receptor: SCN8A
Protein name: Sodium channel protein type 8 subunit alpha